One carbon enzyme systems Serine hydroxymethyltransferase (SHMT) and Glycine cleavage complex (GCV)

Organism: Neospora caninum Liverpool
Source: Library of Apicomplexan Metabolic Pathways (LAMP)

Enzymes:
- Glycine dehydrogenase (P-protein); EC Number: 1.4.4.2; Gene id: Missing in annotation
- Dihydrolipoamide dehydrogenase; EC Number: 1.8.1.4; Gene id: NCLIV_044200
- Serine hydroxymethyltransferase; EC Number: 2.1.2.1; Gene id: NCLIV_049400
- Aminomethyltransferase; EC Number: 2.1.2.10; Gene id: NCLIV_028840
- Aminomethyltransferase; EC Number: 2.1.2.10; Gene id: NCLIV_051210
- H-protein-lipoyllysine; EC Number: none; Gene id: NCLIV_021960

Serine hydroxymethyltransferase (SHMT) is the enzyme which catalyses the conversion of serine to glycine and vice versa. This enzyme provides the capability of de novo glycine biosynthesis to Apicomplexa. In addition, it is important to folate metabolism as this glycine biosynthesis also leads to synthesis of 5,10-methylene-tetrahydrofolate, an essential substrate of thymidylate synthase enzyme (catalyses generation of thymidine nucleotides). The characterisation, expression and kinetic studies with P. falciparum SHMT demonstrates that it is a regulatory step of thymidylate cycle and serves a good drug target [1]. Glycine cleavage system is a system of four proteins and they are P-protein, T-protein, L-protein and H-protein. When glycine is in excess, the first three proteins catalyse three enzymatic steps and H-protein acts as an aminomethyl-group carrier. This set of reactions generates carbon dioxide, ammonia and 5,10-methylene-THF utilising glycine and tetrahydrofolate as substrates. In addition, glycine cleavage systsm transfers electrons to NAD+ generating NADH. In plants, glycine cleavage system is coupled to SHMT[2]. Plasmodium falciparum has two isoforms of SHMT, one localised primarily to cytosol and other to mitochondrion [3]. As Plasmodium is auxotrophic to serine [4], it may catalyse serine biosynthesis when glycine is in excess (from haemoglobin digestion) and SHMT may be coupled to glycine cleavage system (MPMP SHMT and GCV pathway). The Coccidians, Toxoplasma gondii and Neospora caninum have one isoform of SHMT and bioinformatics prediction suggests it to be localised to cytoskeleton in T. gondii [5]. As serine is de novo synthesised in T. gondii and N. caninum (glycine, serine and cysteine metabolism), the coupling may not be necessary.
